Aminosugar
KEGG compound C05383

Reactions
* 2-Amino-2-deoxy-D-gluconate <=> Aminosugar (R04299)

Comment
* Generic compound in reaction hierarchy

Cross-references
* PubChem: 7757
* ChEBI: 28963
